# Isogloboside (Fuc)iGb3Cer (d18:1(4E))

SwissLipids class SLM:000758292.
Synonyms: alpha-D-Gal-(1->3)-(alpha-L-Fuc-(1->2))-beta-D-Gal-(1->4)-beta-D-Glc-(1<->1')-ceramide(d18:1(4E))
Parent class: Isogloboside (Fuc)iGb3Cer
Formula: C43H76NO22R
SMILES: [C@@H]1([C@@H]([C@H]([C@@H]([C@H](O1)CO)O[C@H]2[C@@H]([C@H]([C@H]([C@H](O2)CO)O)O[C@@H]3[C@@H]([C@H]([C@H]([C@H](O3)CO)O)O)O)O[C@H]4[C@H]([C@@H]([C@@H]([C@@H](O4)C)O)O)O)O)O)OC[C@@H]([C@@H](/C=C/CCCCCCCCCCCCC)O)NC(=O)*
ChEBI: CHEBI:141198
Lipid structures in the class: 85